Fatty acids
===========

SwissLipids class SLM:000000984.
Abbreviation: FA
Parent class: Fatty acyls and derivatives
Formula: CO2R
SMILES: [O-]C([*])=O
ChEBI: CHEBI:28868
Subclasses: Saturated fatty acids; Polyunsaturated fatty acids; Monounsaturated fatty acids
Lipid structures in the class: 8
PMIDs: 10471110, 10484737, 10497163, 10593963, 10753931, 11356846, 11694577, 12533547, 12682047, 12783875, 15044461, 15699031, 16116091, 16135509, 16150821, 16818490, 17401110, 18258213, 19244244, 19527719, 20083229, 20139604, 20207939, 20530735, 21768100, 22605381, 25014274, 26494624, 27247428, 29491250

a cardiolipin + H2O => H+ + a monolysocardiolipin + Fatty acids (RHEA:32936), catalysed by CLD1 (Saccharomyces cerevisiae S288c)
1-acyl-sn-glycero-3-phospho-L-serine + H2O => H+ + sn-glycero-3-phosphoserine + Fatty acids (RHEA:32980), catalysed by PLB1 (Saccharomyces cerevisiae S288c)
H2O + Triacylglycerol => H+ + Diacylglycerol + Fatty acids (RHEA:12045), catalysed by PNPLA3 (Homo sapiens), PNPLA2 (Homo sapiens), PNPLA4 (Homo sapiens), TGL4 (Saccharomyces cerevisiae S288c), TGL3 (Saccharomyces cerevisiae S288c), PNPLA5 (Homo sapiens), ABHD2 (Homo sapiens), YPR147C (Saccharomyces cerevisiae S288c)
1 H2O + 1 Ceramide (t18:0) <= 1 4-hydroxysphinganine + 1 Fatty acids (RHEA:33557), catalysed by YPC1 (Saccharomyces cerevisiae S288c)
Fatty acids <= Fatty acids (RHEA:38881), catalysed by SLC27A2 (Homo sapiens), SLC27A1 (Homo sapiens), Slc27a1 (Mus musculus), Slc27a2 (Mus musculus), Slc27a4 (Mus musculus), SLC27A5 (Homo sapiens)
H2O + Ceramide (d18:1(4E)) => octadecasphing-4-enine + Fatty acids (RHEA:20857), catalysed by ACER2 (Homo sapiens), Acer1 (Mus musculus), ACER3 (Homo sapiens), Asah2 (Mus musculus), ACER1 (Homo sapiens), Rv0669c (Mycobacterium tuberculosis H37Rv)
H2O + Ceramide (d18:0) => octadecasphinganine + Fatty acids (RHEA:33552), catalysed by ACER2 (Homo sapiens), ACER3 (Homo sapiens), ACER1 (Homo sapiens), Rv0669c (Mycobacterium tuberculosis H37Rv)
H2O + all-trans-retinyl ester => 11-cis-retinol + H+ + Fatty acids (RHEA:31772), catalysed by RPE65 (Homo sapiens)
H2O + Ceramide (t18:0) => 4-hydroxysphinganine + Fatty acids (RHEA:33556), catalysed by ACER3 (Homo sapiens), Rv0669c (Mycobacterium tuberculosis H37Rv)
1 H2O + 1 Ceramide (d18:0) <= 1 sphinganine + 1 Fatty acids (RHEA:33553), catalysed by YDC1 (Saccharomyces cerevisiae S288c)
1 H2O + 1 1-hexanoyl-2-acyl-sn-glycero-3-phosphocholine => 1 H+ + 1 1-hexanoyl-sn-glycero-3-phosphocholine + 1 Fatty acids (RHEA:53501), catalysed by HRASLS2 (Homo sapiens), PLA2G16 (Homo sapiens)
1 N-acyl-1-acyl-sn-glycero-3-phosphoethanolamine + 1 H2O => 1 N-acyl-sn-glycero-3-phosphoethanolamines + 1 H+ + 1 Fatty acids (RHEA:45421), catalysed by Abhd4 (Mus musculus)
1 N-acyl-1,2-diacyl-sn-glycero-3-phosphoethanolamine + 1 H2O => 1 H+ + 1 N-acyl-1-acyl-sn-glycero-3-phosphoethanolamine + 1 Fatty acids (RHEA:45461), catalysed by Abhd4 (Mus musculus)
Ceramide (d18:1(4E)) + H2O <= octadecasphing-4-enine + Fatty acids (RHEA:20858), catalysed by Rv0669c (Mycobacterium tuberculosis H37Rv)
1,2-diacyl-sn-glycero-3-phosphocholine + H2O => H+ + Fatty acids + acyl-sn-glycero-3-phosphocholine (RHEA:44665), catalysed by PNLIPRP2 (Homo sapiens)
H2O + long chain 1,2-diacyl-3-O-beta-D-galactosyl-sn-glycerol => long chain acyl-3-O-beta-D-galactosyl-sn-glycerol + H+ + Fatty acids (RHEA:48701), catalysed by PNLIPRP2 (Homo sapiens), PNLIPRP2 (Cavia porcellus)
H2O + long chain 1,2-diacyl-3-O-[beta-D-galactosyl-(1->6)-alpha-D-galactosyl]-sn-glycerol => long chain acyl-3-O-[alpha-D-galactosyl-(1->6)-beta-D-galactosyl]-sn-glycerol + Fatty acids + H+ (RHEA:48709), catalysed by PNLIPRP2 (Homo sapiens), PNLIPRP2 (Cavia porcellus)
H2O + 1,2-diacyl-sn-glycero-3-phosphocholine => H+ + 1-acyl-sn-glycero-3-phosphocholine + Fatty acids (RHEA:15802), catalysed by PLA2G1B (Sus scrofa)
1 H2O + 1 1,2-diacyl-3-beta-D-galactosyl-sn-glycerol => 1 Fatty acids + 1 H+ + 1 an acyl-3-O-(beta-D-galactosyl)-sn-glycerol (RHEA:57085), catalysed by At1g06800 (Arabidopsis thaliana), At2g30550 (Arabidopsis thaliana), At1g51440 (Arabidopsis thaliana), At2g31690 (Arabidopsis thaliana)
H2O + 1-acyl-sn-glycero-3-phosphoethanolamine => H+ + sn-glycero-3-phosphoethanolamine + Fatty acids (RHEA:32968), catalysed by YOR29-10 (Saccharomyces cerevisiae S288c)
Proteins acting on it or on its members in Saccharomyces cerevisiae (strain ATCC 204508 / S288c) (Baker's yeast): CLD1 (Cardiolipin-specific deacylase 1, mitochondrial), PLB1 (Lysophospholipase 1), YPC1 (Alkaline ceramidase YPC1), TGL4 (Triacylglycerol lipase 4), TGL3 (Triacylglycerol lipase 3), YDC1 (Alkaline ceramidase YDC1), YPR147C (Lipid droplet-associated triacylglycerol lipase), LPL1 (Lipid droplet phospholipase 1)
Proteins acting on it or on its members in Homo sapiens (Human): PNPLA3 (1-acylglycerol-3-phosphate O-acyltransferase PNPLA3), PNPLA2 (Patatin-like phospholipase domain-containing protein 2), PNPLA4 (Patatin-like phospholipase domain-containing protein 4), SLC27A2 (Long-chain fatty acid transport protein 2), ACER2 (Alkaline ceramidase 2), RPE65 (Retinoid isomerohydrolase), ACER3 (Alkaline ceramidase 3), PLAAT2 (Phospholipase A and acyltransferase 2), PLAAT3 (Phospholipase A and acyltransferase 3), SLC27A1 (Long-chain fatty acid transport protein 1), ACER1 (Alkaline ceramidase 1), SLC27A5 (Long-chain fatty acid transport protein 5), PNPLA5 (Patatin-like phospholipase domain-containing protein 5), PNLIPRP2 (Pancreatic lipase-related protein 2), ABHD2 (Monoacylglycerol lipase ABHD2)
Proteins acting on it or on its members in Mus musculus (Mouse): Acer1 (Alkaline ceramidase 1), Asah2 (Neutral ceramidase), Abhd4 ((Lyso)-N-acylphosphatidylethanolamine lipase), Slc27a1 (Long-chain fatty acid transport protein 1), Slc27a2 (Long-chain fatty acid transport protein 2), Slc27a4 (Long-chain fatty acid transport protein 4)
Proteins acting on it or on its members in Mycobacterium tuberculosis (strain ATCC 25618 / H37Rv): Rv0669c (Neutral ceramidase)
Proteins acting on it or on its members in Sus scrofa (Pig): PLA2G1B (Phospholipase A2, major isoenzyme)
Proteins acting on it or on its members in Cavia porcellus (Guinea pig): PNLIPRP2 (Pancreatic lipase-related protein 2)
Proteins acting on it or on its members in Arabidopsis thaliana (Mouse-ear cress): DALL4 (Phospholipase A1-Igamma1, chloroplastic), DALL3 (Phospholipase A1-Igamma2, chloroplastic), DALL2 (Phospholipase A1-Igamma3, chloroplastic), DALL5 (Phospholipase A1-Ialpha2, chloroplastic)